Drug: Houttuynia herb (JP18)
KEGG drug D06742

Properties
- Source: Houttuynia cordata
- Component: Quercetin, Quercitrin, Isoquercitrin, Decanoylacetaldehyde, alpha-Pinene, Limonene, 2-Undecanone, Dodecylaldehyde, Pottasium salt, Flavonoid glycoside, Benzamide derivative, Lauric aldehyde, Methyl-n-nonylketone, Capric aldehyde, 3-Ketodecanal, Methyllauryl sulfide, Myrcene

Efficacy
- Antibacterial, Diuretic

Classification
- Therapeutic category of drugs in Japan > 5  Crude drugs and Chinese medicine formulations > 51  Crude drugs > 510  Crude drugs > 5100  Crude drugs
- Classification of Japanese OTC drugs > Agents for digestive organs > 17 Cathartics
- Risk category of Japanese OTC drugs > Third-class OTC drugs > Crude drugs > Houttuynia herb
- Traditional Chinese Medicine in Japan > Crude drugs > Drugs for clearing heat > Drugs for clearing heat
- Traditional Chinese Medicine in Japan > Crude drugs > Drugs for pus discharge > Drugs for pus discharge
- Crude drugs > Other flowering plants > Saururaceae (lizard's-tail family)
- Drugs listed in the Japanese Pharmacopoeia > Crude drugs

Comment
- Saururaceae (lizard's-tail family) Houttuynia herb (flower season)
- Major component: Decanoyl acetaldehyde
- Therapeutic category: 5100
- Product: D06742<JP>

Cross-references
- PubChem: 47208393
